Pathway: L-asparagine biosynthesis
Organism: Clostridium perfringens (strain SM101 / Type A)

Class: Amino-acid biosynthesis

Sub-pathway: L-asparagine from L-aspartate (ammonia route)
Step 1 of 1: Aspartate--ammonia ligase, gene asnA (CPR_1945), UniProt Q0SRK2, EC 6.3.1.1
  L-aspartate + NH4(+) + ATP = L-asparagine + AMP + diphosphate + H(+) [RHEA:11372]
  Location: Cytoplasm
  Evidence for the pathway: by sequence model
